Automatic matches of the figure's words to Homo sapiens gene names (unchecked): SLC16A1, MTOR, STAT3, CCL2, IL1B

Paper: PMC6722770
Pathway figure: Prebiotics: Mechanisms and Preventive Effects in Allergy
